mannitol cycle (MetaCyc pathway; reactions matched in BKMS-react)

- acid phosphatase (EC 3.1.3.2) [Homo sapiens ACP7, ACP5, ACP1, ACP2, ACP3; Mus musculus Acp7, Acp5, Acp1, Acp2, Acp3; Saccharomyces cerevisiae S288C PHO3, PHO5, PHO11, PHO12, DIA3, LTP1; Escherichia coli K-12 aphA; Arabidopsis thaliana PAP10, PAP11, PAP12, PAP13, PAP15, PAP17, PAP18, PAP19, PAP20, PAP21, PAP22, PAP23]; mannitol-1-phosphatase (EC 3.1.3.22) [Escherichia coli K-12 hxpA, hxpB]; sugar-phosphatase (EC 3.1.3.23) [Escherichia coli K-12 hxpA, hxpB, ybiV, yidA, yigL; Bacillus subtilis subsp. subtilis str. 168 araL]; inositol-phosphate phosphatase (EC 3.1.3.25) [Homo sapiens IMPA1, IMPA2; Mus musculus Impa1, Impa2; Saccharomyces cerevisiae S288C INM1, INM2; Escherichia coli K-12 suhB; Arabidopsis thaliana HISN7, IMPL1, VTC4; Bacillus subtilis subsp. subtilis str. 168 suhB]; sugar-terminal-phosphatase (EC 3.1.3.58): D-mannitol 1-phosphate + H2O = D-mannitol + phosphate
   note: natural substrates
   ids: KEGG R02167; MetaCyc MANNITOL-1-PHOSPHATASE-RXN; SABIO-RK 581,9945; BRENDA BR11736
- mannitol-1-phosphate 5-dehydrogenase (EC 1.1.1.17) [Escherichia coli K-12 mtlD; Bacillus subtilis subsp. subtilis str. 168 mtlD]: D-mannitol 1-phosphate + NAD+ = D-fructose 6-phosphate + NADH + H+
   note: natural substrates
   ids: KEGG R00758,R02703; MetaCyc MANNPDEHYDROG-RXN; SABIO-RK 1115; BRENDA BR36702
- ribokinase (EC 2.7.1.15) [Homo sapiens RBKS; Mus musculus Rbks; Saccharomyces cerevisiae S288C RBK1; Escherichia coli K-12 rbsK; Arabidopsis thaliana RBSK; Bacillus subtilis subsp. subtilis str. 168 ccrZ, rbsK]; glucokinase (EC 2.7.1.2) [Saccharomyces cerevisiae S288C EMI2, GLK1; Escherichia coli K-12 glk; Bacillus subtilis subsp. subtilis str. 168 glcK]; fructokinase (EC 2.7.1.4) [Escherichia coli K-12 mak; Arabidopsis thaliana At2g31390, At1g06030, At1g06020, At3g59480, At4g10260, At1g66430, At5g51830, At1g50390; Bacillus subtilis subsp. subtilis str. 168 gmuE]; hexokinase (EC 2.7.1.1) [Homo sapiens HKDC1, HK1, HK2, HK3, GCK; Mus musculus Hkdc1, Hk1, Hk2, Hk3, Gck; Saccharomyces cerevisiae S288C HXK1, HXK2; Arabidopsis thaliana HXK1, HXK2, HXK3, At3g20040, At1g47840, At4g37840]: ATP + D-fructose = ADP + D-fructose 6-phosphate
   note: natural substrates
   ids: KEGG R00760,R00867,R03920; MetaCyc FRUCTOKINASE-RXN; SABIO-RK 1116,8091; BRENDA BR47777
- mannitol 2-dehydrogenase (EC 1.1.1.67) [Saccharomyces cerevisiae S288C DSF1, MAN2]: NAD+ + D-mannitol = keto-D-fructose + NADH + H+
   note: natural substrates
   ids: MetaCyc MANNITOL-2-DEHYDROGENASE-RXN
- no enzyme assigned: keto-D-fructose = D-fructofuranose
   note: natural substrates
   ids: MetaCyc RXN-14515
Gene names in square brackets are Swiss-Prot proteins with that EC number.